Peonidin-3-glucoside (cpd08923) in ModelSEED biochemistry

formula C22H22O11, charge 0, mass 461.0; SMILES COc1cc(-c2[o+]c3cc(O)cc([O-])c3cc2O[C@@H]2O[C@H](CO)[C@@H](O)[C@H](O)[C@H]2O)ccc1O; InChIKey ZZWPMFROUHHAKY-OUUKCGNVSA-N

Synonyms: 3-(beta-D-glucopyranosyloxy)-7-hydroxy-2-(4-hydroxy-3-methoxyphenyl)chromenium-5-olate; Peonidin 3-O-glucoside; peonidin 3-O-beta-D-glucoside; peonidin 3-O-glucoside; peonidin 3-glucoside; peonidin-3-O-beta-D-glucoside

KEGG C12141; MetaCyc CPD-19094; ChEBI 144780

Formed in:
- Cyanidin 3-O-glucoside <=> Peonidin-3-glucoside (rxn04403)
- Peonidin => Peonidin-3-glucoside (rxn28493)
- UDP-glucose + 3,5,7-trihydroxy-2-(4-hydroxy-3-methoxyphenyl)chromenium <=> UDP + Peonidin-3-glucoside (rxn44099, EC 2.4.1.115)
Consumed in:
- Peonidin-3-glucoside <=> peonidin 3,5-diglucoside (rxn28494)